Reactive oxygen species contribute to delirium-like behavior by activating CypA/MMP9 signaling and inducing blood-brain barrier impairment in aged mice following anesthesia and surgery
Reactive oxygen species contribute to delirium-like behavior by activating CypA/MMP9 signaling and inducing blood-brain barrier impairment in aged mice following anesthesia and surgery. Li-fang Liu, et al. Front Aging Neurosci. 2022;14:1021129. PMC9629746, F6

Proposed pathway in the study. We find that the ROS scavenger alleviates anesthesia/surgery-induced CypA/MMP9 activation, BBB damage, and delirium-like behavior in mice. Furthermore, CypA inhibitor prevents BBB damage and delirium-like behavior by suppressing CypA/MMP9 pathway. These findings suggest that the ROS mediated CypA/MMP-9 pathway is a mechanism for inducing BBB injury and delirium-like behavior after anesthesia/surgery in aged mice.

Text mining of the figure suggests these Homo sapiens genes: PPIA, MMP9, XK, NLRP1, ERCC8, CSH1, HSPA9
